Possible Homo sapiens genes, matched automatically to the figure's text: NF2, SAV1, MST1
Possible Mus musculus genes, matched automatically to the figure's text: Nf2, Sav1, Mst1

Caption: Hippo signaling pathway. Schematic diagram for the core components and signal transduction of Hippo pathway. (A) When Hippo signaling is Off (in low cell density): The kinases MST1/2 and LATS are inactive, which results in inhibition of phosphorylation of YAP and TAZ. The stabilized YAP/TAZ in nuclei interacts with TEAD and enhances the transcription of target genes related to anti-apoptosis and proliferation. (B) When Hippo signaling is On (in high cell density): Activation of KIBRA and NF2 via unknown upstream signaling leads to activation of MST1/2. Activated MST1/2 phosphorylate SAV1 which in turn phosphorylate LATS and MOB1. The activated LATS/MOB phosphorylates YAP/TAZ which results in cytoplasmic retention by 14-3-3 protein and proteasomal degradation of YAP/TAZ. As a result, TEAD interacts with VGL4 and suppresses the expression of target genes.
Paper: Cross-talk between Wnt/β-catenin and Hippo signaling pathways: a brief review. Minseong Kim, et al. BMB Rep. 2014 Oct;47(10):540-545. PMC4261510, F2
Pathway figure: Hippo signaling pathway
